ABI family, member 3 (NESH) binding protein (gene ABI3BP, UniProt A1L573, BMDBP01413)

Organism: Bos taurus
Type: enzyme
General function: Involved in collagen binding

Associated metabolites:
Heparin